Glycine, serine and threonine metabolism in Escherichia coli C
Subsystem of iEC1344_C, a genome-scale metabolic model of Escherichia coli C. It holds 1 reaction and 1 gene.
The model file names no subsystems; reactions are grouped by the subsystem or pathway that their identifiers have in BiGG, VMH, KEGG or MetaCyc, so a group may be only a fragment of its pathway.

1. Betaine-aldehyde dehydrogenase (BETALDHx), EC 1.2.1.8
   Betaine aldehyde + H2O + NAD+ → Glycine betaine + 2 H+ + NADH  (cytosol)
   Genes: BetB [locus_3085]
   Rhea 15305, 15306; KEGG R02565; MetaNetX MNXR96237